Transcription factor: MYB (MYB proto-oncogene, transcription factor)
Species: Homo sapiens
Database: HTRIdb
Content: experimentally verified transcription factor binding to human genes, grouped by technique and paper

Chromatin Immunoprecipitation, PMID 16263717 (1):
- NR3C1 (nuclear receptor subfamily 3 group C member 1)

Chromatin Immunoprecipitation, PMID 17242210 (1):
- CCNB1 (cyclin B1)

Chromatin Immunoprecipitation, PMID 20043041 (1):
CXCL12

Chromatin Immunoprecipitation, PMID 20686118 (2):
KLF1, LMO2

Electrophoretic Mobility Shift Assay, PMID 10590070 (1):
CCNA1

Electrophoretic Mobility Shift Assay, PMID 18459127 (1):
- SPP1 (secreted phosphoprotein 1)

Electrophoretic Mobility Shift Assay, PMID 7655015 (1):
- MYB (MYB proto-oncogene, transcription factor)
